# GDAP1
Organism: Homo sapiens

Complexes listed under this subunit:
1. GDAP1 x2 [PDB; PDB:7alm, PDB:8a4k, PDB:7aia, PDB:8a4j, PDB:7ywd, PDB:7q6j]